Relations of Homo sapiens HNRNPF in PhosphoSitePlus, through Pathway Commons

HNRNPF has its phosphorylation controlled by CDKL5 [PMID 23186163, 23312004, 23749302, 24719451, 27251275, 34605059].